SynGO synapse annotation of Eif4e
GO-CAM causal activity model. Organism: Rattus norvegicus.
Rationale: The figure shows the synaptic co-localization of eIF4E with synapse in hippocampal neurons (P2; 14 DIV), furthermore eIF4E colocalize with PSD-95, postsynaptic marker. 24/9/2017 Pim - Literal: "The mTOR-positive regions were observed in the dendritic shaft in a diffuse pattern that extended into synaptic regions (Fig. (Fig.33Al). Consistent with the notion of postsynaptic localization of these proteins, double labeling with PSD-95 showed the signals from eIF-4E, 4E-BP1, and mTOR at synaptic regions almost completely overlapped with PSD-95 signals.". Experimental description: Sprague-Dawley

Annotated activities:
1. activity of Eif4e [PMID 11756682]
   occurs in: postsynaptic cytosol (part of glutamatergic synapse (part of hippocampal formation)) [PMID 11756682]

Gene products: Eif4e